frzb (ZFIN:ZDB-GENE-990715-1)
GO-CAM causal activity model. Organism: Danio rerio.

Annotated activities:
- frzb acts causally upstream of or within chondrocyte proliferation [mutant phenotype: PMID 23806211]